Automatic matches of the figure's words to Homo sapiens gene names (unchecked): GPI, HMGCR, SCAP, FDFT1

Caption: Role of FDFT1 in the biosynthesis of cholesterol, structure and roles of lipid rafts and regulation of FDFT1 by SREBP2. FDFT1 is the first enzyme of the cholesterol biosynthesis branch, as FDFT1 converts farnesyl pyrophosphate (FPP) into squalene which ultimately produces cholesterol and cholesterol derivatives. Therefore, inhibition of FDFT1 only impacts the cholesterol biosynthesis pathway but not an alternative pathway, where FPP is converted into other essential cellular products such as ubiquinol, dolichols, heme A, farnesylated proteins, or geranylgeranylated proteins. Cholesterol is one of the most critical components of the plasma membrane microdomain known as rafts. Beyond cholesterol, the raft is structured by transmembrane proteins, doubly acylated proteins, and glycosylphosphatidylinositol (GPI) anchored proteins. Lipid rafts contribute to a variety of cellular biological processes such as signal transduction pathways, membrane trafficking, cytoskeletal organization, synaptic transmission, apoptosis, pathogen entry, cell adhesion, and migration. One of the key transcriptions factors of FDFT1 is SREBP2. SREBP2 is located in the endoplasmic reticulum (ER) membrane as an inactive form which is bound with Insulin Induced Gene 1 (INSIG) and Sterol Regulatory Element-Binding Protein Cleavage-Activating Protein (SCAP). Upon specific signals such as cholesterol deprivation, PI3K/AKT/mTOR, hypoxia, low pH, androgens, or ER stress, SREBP2 is activated by removal of INSIG from the complex INSIG-SCAP-SREBP2, and then SCAP-SREBP2 is transported to the Golgi, where SREBP2 is cleavage by Golgi proteases to form active SREBP2. The active SREBP2 form translocates into the nucleus and binds to SRE regions in the FDFT1 promoter including sterol regulatory element (SRE)-1, Inv SRE-3, and SRE-1 (8/10), which results in transcription of FDFT1.
Paper: Roles of Farnesyl-Diphosphate Farnesyltransferase 1 in Tumour and Tumour Microenvironments. Nguyen Thi Ha, et al. Cells. 2020 Nov;9(11):2352. PMC7693003, F2
Pathway figure: Role of FDFT1 in the biosynthesis of cholesterol, structure and roles of lipid rafts and regulation of FDFT1 by SREBP2
